MNXR185962: reaction in the MetaNetX namespace

Reaction: [a SoxY protein]-S-sulfinyl-L-cysteine (MNXM148687) + H2O (WATER) = H(+) (MNXM1) + an [L-cysteine desulfurase] (MNXM6308) + sulfite (MNXM726339)
Mass and charge balanced.
Compounds:
- [a SoxY protein]-S-sulfinyl-L-cysteine (MNXM148687; metacycM:SoxY-Systeine-Sulfinate), C3H4NO3S2*2, charge -1, SMILES [*]N[C@@H](CSS(=O)[O-])C([*])=O
- H2O (WATER; mnx:WATER), H2O, charge 0, SMILES [H]O[H]
- H(+) (MNXM1; mnx:PROTON), H, charge 1, SMILES [H+]
- an [L-cysteine desulfurase] (MNXM6308; metacycM:L-Cysteine-Desulfurases), C3H5NOS*2, charge 0, SMILES [*]N[C@@H](CS)C([*])=O
- sulfite (MNXM726339; chebi:17359), O3S, charge -2, SMILES O=S([O-])[O-]

The same reaction in each source database:
- ModelSEED rxn44842: Sulfite + L-Cysteine-Desulfurases = H2O + SoxY-Systeine-Sulfinate
